MNXR119519: L-glutamine:4-(methylsulfanyl)-2-oxobutanoate aminotransferase

Reaction: 2-oxoglutaramate + L-methionine = 4-methylsulfanyl-2-oxobutanoate + L-glutamine
Mass and charge balanced.
Compounds:
- 2-oxoglutaramate (MNXM1091725; chebi:16769), C5H6NO4, charge -1, SMILES NC(=O)CCC(=O)C(=O)[O-]
- L-methionine (MNXM738804; chebi:57844), C5H11NO2S, charge 0, SMILES CSCC[C@H]([NH3+])C(=O)[O-]
- 4-methylsulfanyl-2-oxobutanoate (MNXM276; chebi:16723), C5H7O3S, charge -1, SMILES CSCCC(=O)C(=O)[O-]
- L-glutamine (MNXM37; chebi:58359), C5H10N2O3, charge 0, SMILES NC(=O)CC[C@H]([NH3+])C(=O)[O-]
EC numbers: 2.6.1.117 (L-glutamine--4-(methylsulfanyl)-2-oxobutanoate aminotransferase); 2.6.1.15 (glutamine--pyruvate transaminase); 2.6.1.ag

The same reaction in each source database:
- KEGG R12507 (L-glutamine:4-(methylsulfanyl)-2-oxobutanoate aminotransferase): L-Glutamine + 4-Methylthio-2-oxobutanoic acid <=> 2-Oxoglutaramate + L-Methionine
- MetaCyc RXN-15650: L-glutamine + 4-(methylsulfanyl)-2-oxobutanoate <=> 2-oxoglutaramate + L-methionine
- Rhea 30391: 4-methylsulfanyl-2-oxobutanoate + L-glutamine = 2-oxoglutaramate + L-methionine
- SABIO-RK 10353: L-Glutamine + 4-Methylthio-2-oxobutanoate = L-Methionine + 2-Oxoglutaramate
- ModelSEED rxn41389: L-Glutamine + 4-methylthio 2-oxobutyrate = L-Methionine + 2-Oxoglutaramate
